Possible Homo sapiens genes, matched automatically to the figure's text: MTHFD2, APC, MELK, CDC45, CENPE, DBF4, CCNE1, UHRF1, BRCA1, NCAPD2, CCNF, TACC3, FANCD2, NDC80, MKI67, NCAPH, CDCA2, DLGAP5, FANCI, STIL, KIF15

Caption: Top ranked network of genes altered in the newborn lung at 24h post-O3 exposure. The gene network was generated with Ingenuity Pathway Analysis software using dataset of genes significantly altered by at least 1.5-fold (FDR, q < .05). This network had the highest enrichment score of 55 and contained 24 identified genes, all down-regulated by 24h after O3 exposure. The network is a graphical representation of knowledge-based functional relationships between molecules. Molecules are represented as nodes, and the biological relationship between two nodes is represented as a line. All relationships are supported by at least one reference from the literature stored in the Ingenuity Knowledge Base.
Paper: Transcriptome Profiling of the Newborn Mouse Lung Response to Acute Ozone Exposure. Kelsa Gabehart, et al. Toxicol Sci. 2014 Mar;138(1):175-190. PMC3930365, FIG. 5
Pathway figure: Top ranked network of genes altered in the newborn lung at 24h post-O3 exposure
